iDPM21RW: Model of Dolosigranulum pigrum 83VPs KB5 (BioModels MODEL2012220003): Methane metabolism - Dolosigranulum pigrum
Organism: Dolosigranulum pigrum
9 reactions and 11 genes.

1. Acetate kinase, EC 2.7.2.15, 2.7.2.1
   Acetate + ATP <=> Acetyl phosphate + ADP  (cytosol)
   Genes: WP_077862727.1
   Rhea 11354, 11355; KEGG R00315; MetaNetX MNXR95269

2. Phosphotransacetylase, EC 2.3.1.8
   Acetyl-CoA + Phosphate <=> Acetyl phosphate + CoA  (cytosol)
   Genes: WP_143333768.1
   Rhea 19523, 19524; KEGG R00230; MetaNetX MNXR103319

3. Dihydroxyacetone kinase, EC 2.7.1.29
   ATP + Dihydroxyacetone => ADP + Dihydroxyacetone phosphate + H+  (cytosol)
   Genes: WP_004634720.1 or WP_112787558.1
   Rhea 15773, 15774; KEGG R01011; MetaNetX MNXR97361

4. Fructose-bisphosphate aldolase, EC 4.1.2.13
   D-Fructose 1,6-bisphosphate <=> Dihydroxyacetone phosphate + Glyceraldehyde 3-phosphate  (cytosol)
   Genes: WP_004634719.1 or WP_004634742.1
   Rhea 14729, 14730; KEGG R01068; MetaNetX MNXR99459

5. Glycine hydroxymethyltransferase, reversible, EC 2.1.2.1
   L-Serine + 5,6,7,8-Tetrahydrofolate <=> Glycine + H2O + 5,10-Methylenetetrahydrofolate  (cytosol)
   Genes: WP_143333505.1
   Rhea 15481, 15482; KEGG R00945; MetaNetX MNXR100142

6. Hydroxypyruvate reductase (NADH), EC 1.1.1.81, 1.1.1.29, 1.1.1.26
   H+ + Hydroxypyruvate + NADH => (R)-Glycerate + NAD+  (cytosol)
   Genes: WP_143333018.1
   Rhea 17906, 17905; KEGG R01388; MetaNetX MNXR100325

7. Glycerate kinase, EC 2.7.1.165, 2.7.1.31
   ATP + (R)-Glycerate => D-Glycerate 2-phosphate + ADP + H+  (cytosol)
   Genes: WP_143333127.1
   Rhea 27379, 27378; KEGG R08572; MetaNetX MNXR100329

8. Enolase, EC 4.2.1.11
   D-Glycerate 2-phosphate <=> H2O + Phosphoenolpyruvate  (cytosol)
   Genes: WP_004634487.1
   Rhea 10166, 10167; KEGG R00658; MetaNetX MNXR97932

9. Phosphoglycerate mutase, EC 5.4.2.11, 5.4.2.1, 5.4.2.12
   D-Glycerate 2-phosphate <=> 3-Phospho-D-glycerate  (cytosol)
   Genes: WP_111949258.1
   Rhea 15901, 15902; KEGG R01518; MetaNetX MNXR102547

Genes: WP_077862727.1, WP_004634720.1, WP_112787558.1, WP_004634487.1, WP_004634719.1, WP_004634742.1, WP_143333505.1, WP_143333127.1, WP_143333018.1, WP_111949258.1, WP_143333768.1